The Anion Channel Tweety (Tweety) Family (TC 1.A.48)

Transporter Classification Database family. Class 1: Channels/Pores; subclass 1.A: α-Type Channels.

The Tweety family of anion channel proteins is present in animals and plants. These proteins contain about 500 - 1200 aas and 5 TMSs in an arrangement: 2 + 2 + 1, with an extra N-terminal TMS present in some plant homologues (e.g., NP_178935). They produce large conductance chloride (maxi-Cl-) currents. Calcium-activated chloride currents can be recorded in almost all cells. Tweety, a gene located in the Drosophila flightless locus, possesses five or six TMSs, and a human homologue of tweety (hTTYH3) is a large-conductance Ca2+-activated Cl- channel, while the related gene, hTTYH1, is a swelling-activated Cl- current. hTTYH3 is expressed in excitable tissues, including the heart, brain and skeletal muscle, whereas hTTYH1 is expressed mainly in the brain (Suzuki 2006). The hTTYH3-induced Cl- current had a linear current-voltage relationship, a large single-channel conductance (260 pS) and the anion permeability sequence I- > Br- > Cl-. The hTTYH3 channel shows complex gating kinetics and voltage-dependent inactivation, dependent on a micromolar intracellular Ca2+ concentration.

'Tweety has three human homologues (hTTYH1-3) which are all reported to be maxi-Cl- channel proteins (Suzuki and Mizuno, 2004). He et al., (2008) provided evidence for a structure for Tweety family proteins which incorporates five membrane-spanning domains with a topology in which the N-terminus is located extracellularly and the C-terminus cytoplasmically. N-glycosylation is important, but not essential, in the processing of members of the Tweety family. Incomplete N-glycosylation gives rise to reduced expression and increased ubiquitination (He et al., 2008).

hTTYH3 mRNA is distributed in excitable tissues. Positively charged amino acyl residues in the putative pore contribute to anion selectivity. The hTTYH3 single channel shows 26 picosiemen linear current voltage, complex kinetics and sensitivity to 4,4'-diisothiocyanato-stilbene-2,2'-disulfonic acid. This channel and hTTYH2 encode ionomycin-induced maxi-Cl- channels, but hTTYH1 encodes a Ca2+-independent, swelling-activated maxi-Cl- channel (Suzuki and Mizuno, 2004). TTYHs comprise a conserved family in eukaryotes that are widely expressed in mammals, at high levels in the nervous system. TTYHs have been reported to form Ca2+- and cell volume-regulated anion channels. However, Li et al. 2021 determined cryo-EM structures of Mus musculus TTYH2 and TTYH3 in lipid nanodiscs and showed that they adopt a previously unobserved fold which includes an extended extracellular domain with a partially solvent exposed pocket that may be an interaction site for hydrophobic molecules. In the presence of Ca2+, they form homomeric cis-dimers bridged by extracellularly coordinated Ca2+. In the absence of Ca2+, TTYH2 forms trans-dimers that span opposing membranes across a ~130 Å intermembrane space as well as a monomeric state. These TTYH structures seem to lack ion conducting pathways, and channel activity was not observed. Li et al. 2021 suggested that TTYHs are not pore forming subunits of anion channels, and their functions may involve Ca2+-dependent changes in quaternary structure, interactions with hydrophobic molecules near the extracellular membrane surface, and/or association with additional protein partners.

Tweety homologs (TTYHs) are abundant in the brain. The three human paralogs were suggested to function as anion channels that are activated either by Ca2+ or cell swelling. To uncover their unknown architecture and its relationship to function, Sukalskaia et al. 2021 determined the structures of human TTYH1-3 by cryo-EM. All structures display equivalent features of a dimeric membrane protein that contains five TMSs and an extended extracellular domain. As none of the proteins shows attributes reminiscent of an anion channel, the authors revisited functional experiments and did not find an indication of ion conduction. Instead, they found density in an extended hydrophobic pocket contained in the extracellular domain that emerges from the lipid bilayer, which suggested to them a role of TTYH proteins in interactions with lipid-like compounds residing in the membrane (Sukalskaia et al. 2021).

Homologues of Tweety are found in vertebrates, insects, worms and probably plants. They are prevalent in animals but scarce in plants. A search is in progress to identify homologues elsewhere.